relB regulon
Escherichia coli str. K-12 substr. MG1655, Abasy Atlas

Regulator gene: b1564, antitoxin/DNA-binding transcriptional repressor RelB

Activated targets (1):
- RelB-RelE: strong evidence

Repressed targets (3):
- hokD (b1562), Qin prophage; small toxic polypeptide: strong evidence
- relE (b1563), Qin prophage; toxin of the RelE-RelB toxin-antitoxin system and cofactor to enhance the repressor activity of RelB: strong evidence
- relB (b1564), RelB Qin prophage; antitoxin of the RelE-RelB toxin-antitoxin system and DNA binding transcriptional repressor: strong evidence
